Acetoin degradation in Staphylococcus aureus (strain COL)

Class: Ketone degradation

Member: NAD-independent protein lysine deacetylase, gene acuC (SACOL1785), UniProt Q5HF39, EC 3.5.1.-
  N(6)-acetyl-L-lysyl-[protein] + H2O = L-lysyl-[protein] + acetate [RHEA:58108]
